Compound: Cryolite
KEGG compound C18816
Also called: Aluminum sodium fluoride

## Properties
Formula: Na3AlF6
Exact mass: 209.9413
Mol weight: 209.94

## Classification
Pesticides > Pesticides > Insecticides > Others

## Cross-references
CAS: 15096-52-3
PubChem: 124489490
ChEBI: 39289
